2-methylcitrate cycle in bacterial propionic acid catabolism
Accumulation of 2-methylcitrate induces metabolic imbalance in Bacillus thuringiensis, revealing a detoxification strategy mediated by an internal promoter. Cuiying Du, et al. Front Microbiol. 2026 Jan 28;17(NA). PMC12891235, F1

The 2-methylcitrate cycle in bacterial propionic acid catabolism. The pathway is structurally and enzymatically similar to the tricarboxylic acid (TCA) cycle. The key enzymes specific to the 2-methylcitrate cycle are 2-methylcitrate synthase (PrpC), 2-methylcitrate dehydratase (PrpD), and 2-methylisocitrate lyase (PrpB), highlighted in cyan, green, and yellow, respectively. In many bacteria, including B. thuringiensis, the genes encoding these enzymes (prpC, prpD, and prpB) are located in the same prp operon. The chemical structure of the intermediate 2-methylcitrate is shown in the upper right corner
